Target: RILPL2
Organism: Homo sapiens
Identifier: Q969X0
Protein name: RILP-like protein 2

Regulation collected from pathway and interaction resources:
- Binding partners, no direction known: HEXD [HPRD, SPIKE; PMID 16169070]; RAB8A [HINT, IntAct; PMID 29125462, 32017888, 33887226]; RILPL2 [HINT, HPRD, InnateDB, IntAct; PMID 32017888, 16189514]; TUBB3 [HPRD, SPIKE; PMID 16169070]

Intercellular roles and location: intracellular